EC 4.2.3.140: cis-abienol synthase

Reaction catalysed:
- 8-hydroxycopalyl diphosphate = cis-abienol + diphosphate
Other names: Z-abienol synthase
Comments:
- Isolated from the plants Abies balsamea (balsam fir) and Nicotiana tabacum (tobacco).
Class: Lyases (EC 4.-.-.-) > Carbon-oxygen lyases (EC 4.2.-.-) > Acting on phosphates (EC 4.2.3.-)
Rhea reactions: 8-hydroxycopalyl diphosphate = cis-abienol + diphosphate (RHEA:34463)
Cofactors recorded on its proteins: Mg(2+) (2)
Pathways recorded on its proteins:
- Secondary metabolite biosynthesis; terpenoid biosynthesis (1)
- Terpene metabolism; oleoresin biosynthesis (1)

Swiss-Prot proteins (2 in 2 organisms):
- Abies balsamea (Balsam fir) (Pinus balsamea): CAS (H8ZM73)
- Nicotiana tabacum (Common tobacco): ABS (G3CCC1)
